Pathway: tricarboxylic acid cycle
Organism: Neisseria gonorrhoeae (strain ATCC 700825 / FA 1090)

Class: Carbohydrate metabolism

Sub-pathway: oxaloacetate from (S)-malate (quinone route)
Step 1 of 1: Probable malate:quinone oxidoreductase, gene mqo (NGO_1980), UniProt Q5F5E9, EC 1.1.5.4
  (S)-malate + a quinone = a quinol + oxaloacetate [RHEA:46012]
  Cofactors: FAD
  Evidence for the pathway: by sequence model

Sub-pathway: succinate from succinyl-CoA (ligase route)
Step 1 of 1: Succinate--CoA ligase [ADP-forming] subunit beta, gene sucC (NGO_0913), UniProt Q5F878, EC 6.2.1.5
  succinyl-CoA + ADP + phosphate => succinate + ATP + CoA [RHEA:17661]
  succinyl-CoA + GDP + phosphate => GTP + succinate + CoA [RHEA:22120]
  Cofactors: Mg(2+)
  Evidence for the pathway: by sequence model
